Caption: Computational analysis of miR-155-5p target mRNAs and altered pathway—neurotrophin signaling pathway. Targets analyzed in our study are marked in gray squares (graph based on the KEGG pathway mmu04722 (Kanehisa and Goto ; Kanehisa et al. ))
Paper: IL-17 Exerts Anti-Apoptotic Effect via miR-155-5p Downregulation in Experimental Autoimmune Encephalomyelitis. Dominika Ksiazek-Winiarek, et al. J Mol Neurosci. 2017;63(3):320-332. PMC5696500, F5
Pathway figure: Computational analysis of miR-155-5p target mRNAs and altered pathway—neurotrophin signaling pathway
